MNXR185845: adenosylcobalamin/alpha-ribazole phosphatase

Reaction: phenyl-Cobeta-adenosylcobamide 5'-phosphate + H2O = phenyl-Cobeta-adenosylcobamide + phosphate
Mass and charge balanced.
Compounds:
- phenyl-Cobeta-adenosylcobamide 5'-phosphate (MNXM818813; metacycM:CPD-20827), C69H95CoN16O21P2, charge -2, SMILES CC1=C2N3[C@H]([C@H](CC(N)=O)[C@@]2(C)CCC(=O)NC[C@@H](C)OP(=O)([O-])O[C@H]2[C@@H](O)[C@@H](OC4=CC=CC=C4)O[C@@H]2COP(=O)([O-])[O-])[C@]2(C)[N+]4=C(C(C)=C5[N+]6=C(C=C7[N+](=C1[C@@H](CCC(N)=O)C7(C)C)[Co-2]364C[C@H]1O[C@@H](N3C=NC4=C(N)N=CN=C43)[C@H](O)[C@@H]1O)[C@@H](CCC(N)=O)[C@]5(C)CC(N)=O)[C@@H](CCC(N)=O)[C@]2(C)CC(N)=O
- H2O (WATER; mnx:WATER), H2O, charge 0, SMILES [H]O[H]
- phenyl-Cobeta-adenosylcobamide (MNXM818826; metacycM:CPD-20844), C69H96CoN16O18P, charge 0, SMILES CC1=C2N3[C@H]([C@H](CC(N)=O)[C@@]2(C)CCC(=O)NC[C@@H](C)OP(=O)([O-])O[C@H]2[C@@H](O)[C@@H](OC4=CC=CC=C4)O[C@@H]2CO)[C@]2(C)[N+]4=C(C(C)=C5[N+]6=C(C=C7[N+](=C1[C@@H](CCC(N)=O)C7(C)C)[Co-2]364C[C@H]1O[C@@H](N3C=NC4=C(N)N=CN=C43)[C@H](O)[C@@H]1O)[C@@H](CCC(N)=O)[C@]5(C)CC(N)=O)[C@@H](CCC(N)=O)[C@]2(C)CC(N)=O
- phosphate (MNXM9; chebi:43474), HO4P, charge -2, SMILES [H]OP(=O)([O-])[O-]
EC numbers: 3.1.3.73 (adenosylcobalamin/alpha-ribazole phosphatase)

The same reaction in each source database:
- MetaCyc RXN-19315: phenyl-Cobeta-adenosylcobamide 5'-phosphate + H2O => phenyl-Cobeta-adenosylcobamide + phosphate
- ModelSEED rxn44640: H2O + phenyl cobamide 5'-phosphate = Phosphate + phenyl cobamide
